A lipid-related gene of Macaca mulatta (LIPID MAPS Proteome Database).

Together, these records describe PLA2G2D, phospholipase A2, group IID (Macaca mulatta).